Text mining of the figure suggests these Homo sapiens genes: ATR, ATM, BUB3, SMAD3, SMAD4, SKP2, CDC20, PCNA, CDK2, CDK7

Caption: KEGG pathway: cell cycle.
Paper: Survival Prediction and Gene Identification with Penalized Global AUC Maximization. Zhenqiu Liu, et al. J Comput Biol. 2009 Dec;16(12):1661-1670. PMC3148828, F4
Pathway figure: KEGG pathway: cell cycle
